A compound

Properties:
- Formula: C16H17O8SR

Reactions:
- 3,5,7,9,11,13,15-Heptaoxo-hexadecanoyl-[acp] <=> this compound (R09259)
- this compound + NADPH + H+ <=> 7,9,12-Octaketide intermediate 2 + NADP+ (R09262, EC 1.1.1.-)

Pathways:
- Biosynthesis of type II polyketide backbone (map01056)
- Metabolic pathways (map01100)
- Biosynthesis of secondary metabolites (map01110)

Modules:
- Type II polyketide backbone biosynthesis, acyl-CoA + malonyl-CoA => polyketide (M00778)

The compound described above: 7,9,12-Octaketide intermediate 1
KEGG compound C18327

Comment:
- Generic compound in reaction hierarchy

Cross-references:
- PubChem: 124489001
- ChEBI: 81673
